superpathway of choline biosynthesis

Organism: Arabidopsis thaliana
Source: AraCyc PMN 17

Reactions in order:
[choline biosynthesis I]
1. H+ + L-serine => ethanolamine + CO2 (EC 4.1.1; RXN-5641)
   enzyme: serine decarboxylase, encoded by AT1G43710.1
2. ethanolamine + ATP => H+ + O-phosphoethanolamine + ADP (EC 2.7.1.82; ETHANOLAMINE-KINASE-RXN)
   enzyme: ethanolamine kinase, encoded by AT2G26830
3. S-adenosyl-L-methionine + O-phosphoethanolamine => H+ + S-adenosyl-L-homocysteine + N-methylethanolamine phosphate (EC 2.1.1.103; 2.1.1.103-RXN)
   enzyme: phosphoethanolamine N-methyltransferase, encoded by AT5G14430, AT1G48600, AT3G18000, AT1G04430, AT5G06050, AT1G73600, AT5G04060
4. S-adenosyl-L-methionine + N-methylethanolamine phosphate => H+ + N-dimethylethanolamine phosphate + S-adenosyl-L-homocysteine (EC 2.1.1.103; RXN-5642)
   enzyme: phosphoethanolamine N-methyltransferase, encoded by AT3G18000
5. S-adenosyl-L-methionine + N-dimethylethanolamine phosphate => H+ + phosphocholine + S-adenosyl-L-homocysteine (EC 2.1.1.103; RXN-5643)
   enzyme: phosphoethanolamine N-methyltransferase, encoded by AT3G18000
6. phosphocholine + H2O => choline + phosphate (EC 3.1.3.75; RXN-5647)
   enzyme: phosphoethanolamine/phosphocholine phosphatase, encoded by AT1G17710, AT1G73010
   enzyme: Thiamine phosphate phosphatase-like protein, encoded by AT4G29530. Note: TMP phosphatase activity has been detected in partially purified Arabidopsis extracts. Gel filtration fractionation indicates that the protein associated with this activity has a low molecular weight (~10 kD) [PMID 16666289].
[choline biosynthesis III]
7. H+ + phosphocholine + CTP => CDP-choline + pyrophosphate (EC 2.7.7.15; 2.7.7.15-RXN)
   enzyme: choline-phosphate cytidylyltransferase, encoded by AT4G15130, AT2G32260; evidence: PMID 19667100. Note: In cold-hardy plants, low temperature induces the expansion of cellular membranes which requires phospholipid biosynthesis including phosphatidylcholine (PC). CTP:phosphorylcholine cytidylyltransferase (CCT) is a key enzyme in PC biosynthesis. It was shown in Arabidopsis that CCT activity increased at low temperatures. The Arabidopsis genome has two CCT genes, CCT1 (At2G32260) and CCT2 (At4G15130). Either of the CCT genes was sufficient for the increased PC biosynthesis at low temperature, however by isogene-specific mechanisms: CCT2 gene expression was enhanced; whereas the membrane bound CCT1 protein activity was post-translationally regulated.
8. a 1,2-diacyl-sn-glycerol + CDP-choline <=> a phosphatidylcholine + CMP + H+ (EC 2.7.8.2; RXN-5781)
   enzyme: CDP-choline:1,2-diacylglycerol cholinephosphotransferase, encoded by ATAAPT2 (AT3G25585); inhibited by Ca2+, CMP (allosteric)
   enzyme: CDP-choline:1,2-diacylglycerol cholinephosphotransferase, encoded by AT1G13560; inhibited by CMP (allosteric), Ca2+
9. a phosphatidylcholine + H2O => a 1,2-diacyl-sn-glycerol 3-phosphate + choline + H+ (EC 3.1.4.4; PHOSCHOL-RXN)
   enzyme: phospholipase D, encoded by PLD zeta (AT3G16785.1); activated by a 1-phosphatidyl-1D-myo-inositol 4,5-bisphosphate
   enzyme: phospholipase D, encoded by AT4G11840, AT1G52570, AT4G00240, AT4G11830, PLD alpha (AT3G15730.1), AT3G05630, AT5G25370
   enzyme: phospholipase D, encoded by PLD delta (AT4G35790.1); activated by Ca2+, oleate, a 1-phosphatidyl-1D-myo-inositol 4,5-bisphosphate
   enzyme: phospholipase D, encoded by PLD epsilon (AT1G55180); located in plasma membrane (sensu Viridiplantae)
   enzyme: phospholipase D, encoded by PLD gamma (AT4G11850.1); activated by an L-1-phosphatidylethanolamine, a 1-phosphatidyl-1D-myo-inositol 4,5-bisphosphate, Ca2+; inhibited by a neomycin
[choline biosynthesis II]
10. S-adenosyl-L-methionine + ethanolamine => H+ + N-monomethylethanolamine + S-adenosyl-L-homocysteine (EC 2.1.1; RXN-5761)
   no enzyme is linked to this step in the database
   follows step 1
11. S-adenosyl-L-methionine + N-monomethylethanolamine => H+ + N-dimethylethanolamine + S-adenosyl-L-homocysteine (EC 2.1.1; RXN-5762)
   no enzyme is linked to this step in the database
12. S-adenosyl-L-methionine + N-dimethylethanolamine => H+ + choline + S-adenosyl-L-homocysteine (EC 2.1.1; RXN-5763)
   no enzyme is linked to this step in the database

Genes (27): EMB1075, emb1187, AT5G14430, PMEAMT, XPL1, AT1G04430, AT5G06050, AT1G73600, AT5G04060, PEPC1, AT4G29530, PS2, CCT2, CCT1, AAPT2, AAPT1, PLDP1, PLDGAMMA3, PLDALPHA2, PLDDELTA, PLDEPSILON, PLDBETA2, PLDGAMMA2, PLDGAMMA1, PLDALPHA1, PLDP2, PLDALPHA3

Identifier: PWY-4762
Pathway class: Fatty Acid and Lipid Biosynthesis
Sub-pathways: choline biosynthesis III; choline biosynthesis II; choline biosynthesis I
